Pathway: IMP biosynthesis via de novo pathway
Organism: Aliivibrio fischeri (strain MJ11) (Vibrio fischeri)

Class: Purine metabolism

Sub-pathway: 5-amino-1-(5-phospho-D-ribosyl)imidazole from N(2)-formyl-N(1)-(5-phospho-D-ribosyl)glycinamide
Step 2 of 2: Phosphoribosylformylglycinamidine cyclo-ligase, gene purM (VFMJ11_2063), UniProt B5FGY5, EC 6.3.3.1
  2-formamido-N(1)-(5-O-phospho-beta-D-ribosyl)acetamidine + ATP = 5-amino-1-(5-phospho-beta-D-ribosyl)imidazole + ADP + phosphate + H(+) [RHEA:23032]
  Location: Cytoplasm
  Evidence for the pathway: by sequence model

Sub-pathway: 5-amino-1-(5-phospho-D-ribosyl)imidazole-4-carboxamide from 5-amino-1-(5-phospho-D-ribosyl)imidazole-4-carboxylate
Step 1 of 2: Phosphoribosylaminoimidazole-succinocarboxamide synthase, gene purC (VFMJ11_1591), UniProt B5FEP5, EC 6.3.2.6
  5-amino-1-(5-phospho-D-ribosyl)imidazole-4-carboxylate + L-aspartate + ATP = (2S)-2-[5-amino-1-(5-phospho-beta-D-ribosyl)imidazole-4-carboxamido]succinate + ADP + phosphate + 2 H(+) [RHEA:22628]
  Evidence for the pathway: by sequence model

Sub-pathway: 5-formamido-1-(5-phospho-D-ribosyl)imidazole-4-carboxamide from 5-amino-1-(5-phospho-D-ribosyl)imidazole-4-carboxamide (10-formyl THF route)
Step 1 of 1: Bifunctional purine biosynthesis protein PurH, gene purH (VFMJ11_2512), UniProt B5FC70, EC 2.1.2.3, 3.5.4.10
  (6R)-10-formyltetrahydrofolate + 5-amino-1-(5-phospho-beta-D-ribosyl)imidazole-4-carboxamide = 5-formamido-1-(5-phospho-D-ribosyl)imidazole-4-carboxamide + (6S)-5,6,7,8-tetrahydrofolate [RHEA:22192]
  IMP + H2O = 5-formamido-1-(5-phospho-D-ribosyl)imidazole-4-carboxamide [RHEA:18445]
  Evidence for the pathway: by sequence model

Sub-pathway: IMP from 5-formamido-1-(5-phospho-D-ribosyl)imidazole-4-carboxamide
Step 1 of 1: Bifunctional purine biosynthesis protein PurH, gene purH (VFMJ11_2512), UniProt B5FC70, EC 2.1.2.3, 3.5.4.10
  (6R)-10-formyltetrahydrofolate + 5-amino-1-(5-phospho-beta-D-ribosyl)imidazole-4-carboxamide = 5-formamido-1-(5-phospho-D-ribosyl)imidazole-4-carboxamide + (6S)-5,6,7,8-tetrahydrofolate [RHEA:22192]
  IMP + H2O = 5-formamido-1-(5-phospho-D-ribosyl)imidazole-4-carboxamide [RHEA:18445]
  Evidence for the pathway: by sequence model
